Organism: Escherichia coli K-12 MG1655
General function: response to salt stress
Specific function: Required for resistance to DNA-damaging agents.

Gene Ontology
Function: cytoplasm; protein complex scaffold; response to salt stress

Protein: Universal stress protein C (uspC, b1895, UniProt P46888)